Organism: Bacillus subtilis 168
Source: SubtiWiki functional category

Genes and their functions:
- cotR (BSU_34530): hydrolysis of lysophospholipids
   product: outer spore coat lipolytic enzyme
   reaction: release of myristic acid from 1-myristoly-2-lyso-sn-glycero-3-phosphocholine [PMID 20378985]
   localization: outer spore coat [PMID 28870294]
- glpD (BSU_09300): glycerol utilization
   product: glycerol-3-phosphate dehydrogenase (menaquinone 7)
   EC: 1.1.5.3
   reaction: quinone + sn-glycerol 3-phosphate => quinol + dihydroxyacetone phosphate (according to UniProt)
   cofactors: FAD (according to UniProt)
   localization: cytoplasm (according to Swiss-Prot)
- glpP (BSU_09270): regulation of glycerol and glycerol-3-phosphate utilization
   product: transcriptional antiterminator
- glpQ (BSU_02130): glycerol-3-phosphate utilization, degradation of wall teichoic acid during phosphate starvation
   product: glycerolphosphate diester phosphodiesterase
   EC: 3.1.4.46
   reaction: exohydrolytic activity on wall teichoic acid, acts in concert with phoD [PMID 27780866]; removes glycerolphosphates from the free end of the unsubstituted wall teichoic acid up to the peptidoglycan linker [PMID 32047114]; sn-glycero-3-phosphoester + H2O => alcohol + H+ + sn-glycerol 3-phosphate (according to UniProt)
   localization: extracellular (signal peptide) [PMID 18957862]
- glpT (BSU_02140): glycerol-3-phosphate uptake
   product: glycerol-3-phosphate permease
   reaction: uptake of glycerol-3-phosphate
   localization: cell membrane (according to UniProt)
- lipC (BSU_04110): spore germination
   product: spore coat phospholipase B
   reaction: cleaves the fatty acids at the sn-1 and sn-2 positions of phospholipids [PMID 20057119]
   localization: spore coat (basement), localization depends on spoIVA [PMID 22171814, 17220230, 20057119]

This is the category Utilization of phospholipids

Parent categories: Metabolism > Lipid metabolism > Utilization of lipids
